Text mining of the figure suggests these Homo sapiens genes: PLP1, PTHLH, PRDX5, PDXP, C4BPA, PRNP, PRDX2, ABCB6, CARD14, APP, ADCY1, ADCY2, ADCY3, ADCY4, ADCY5, ADCY6, ADCY7, ADCY8, ADCY9, ADCY10, CECR7, CYC1, CCNI, TCFL5

Caption: Spatial metabolic pathway network of differential amino acids. (I) Comparison between mice infected with sensitive (S) and resistant (R) parasites; Metabolites labeled in red and blue respectively represented up-regulated and down-regulated. Metabolites labeled in orange suggested that there may be oppositely regulated between the groups. The superscript “S” or “R” means the variations original from sensitive or resistant groups. (II) Comparison between mice infected with sensitive (S) and resistant (R) parasites under the treatments of ART monotherapy and ART-CHR combination. The superscript arabic numbers next to the letter S or R represents 1S vs. S-ART or R vs. R-ART, 2S vs. S-1:2 or R vs. R-1:2, 3S-ART vs. S-1:2 or R-ART vs. R-1:2
Paper: Spatial regulation of chrysosplenetin on amino acid homeostasis linked to artemisinin resistance in Plasmodium berghei K173 based on targeted metabolomics. Jinjing Xu, et al. Sci Rep. 2025;15(NA). PMC12012018, F5
Pathway figure: Spatial metabolic pathway network of differential amino acids
